MNXR204140: reaction in the MetaNetX namespace

Reaction: Adenosyl cobinamide + H(+) + ATP = Adenosyl cobinamide phosphate + ADP
Mass and charge balanced.
Compounds:
- Adenosyl cobinamide (MNXM1560921; vmhM:adocbi), C58H84CoN16O11, charge 1, SMILES [CH2][C@H]1O[C@@H](N2C=NC3=C(N)N=CN=C32)[C@H](O)[C@@H]1O.[Co+2].[H]/N=C(\O)C[C@H]1[C@H]2N=C(C(C)=C3N=C(C=C4N=C(C(C)=C5N[C@]2(C)[C@@](C)(C/C(O)=N/[H])[C@@H]5CC/C(O)=N\[H])[C@@](C)(C/C(O)=N/[H])[C@@H]4CCC([NH-])=O)C(C)(C)[C@@H]3CC/C(O)=N\[H])[C@]1(C)CCC(O)=NC[C@@H](C)O
- H(+) (MNXM1; mnx:PROTON), H, charge 1, SMILES [H+]
- ATP (MNXM3; chebi:30616), C10H12N5O13P3, charge -4, SMILES NC1=NC=NC2=C1N=CN2[C@@H]1O[C@H](COP(=O)([O-])OP(=O)([O-])OP(=O)([O-])[O-])[C@@H](O)[C@H]1O
- Adenosyl cobinamide phosphate (MNXM1560922; vmhM:adocbip), C58H85CoN16O14P, charge 1, SMILES [CH2][C@H]1O[C@@H](N2C=NC3=C(N)N=CN=C32)[C@H](O)[C@@H]1O.[Co+2].[H]/N=C(\O)CC[C@@H]1C2=C(C)C3=N[C@H]([C@H](C/C(O)=N\[H])[C@@]3(C)CCC(O)=NC[C@@H](C)OP(=O)(O)O)[C@]3(C)NC(=C(C)C4=NC(=CC(=N2)C1(C)C)[C@@H](CCC([NH-])=O)[C@]4(C)C/C(O)=N/[H])[C@@H](CC/C(O)=N/[H])[C@]3(C)C/C(O)=N/[H]
- ADP (MNXM40333; chebi:456216), C10H12N5O10P2, charge -3, SMILES NC1=NC=NC2=C1N=CN2[C@@H]1O[C@H](COP(=O)([O-])OP(=O)([O-])[O-])[C@@H](O)[C@H]1O

The same reaction in each source database:
- VMH ADOCBIK: ATP + Adenosyl cobinamide => h + ADP + Adenosyl cobinamide phosphate
